MNXR114335: L-arginine:NADP+ oxidoreductase (deaminating)

Reaction: 5-guanidino-2-oxopentanoate (MNXM1037) + H(+) (MNXM1) + NH4(+) (MNXM729302) + NADPH (MNXM738702) = NADP(+) (MNXM5) + L-arginine (MNXM739527) + H2O (WATER)
Mass and charge balanced.
Compounds:
- 5-guanidino-2-oxopentanoate (MNXM1037; chebi:58489), C6H11N3O3, charge 0, SMILES NC(=[NH2+])NCCCC(=O)C(=O)[O-]
- H(+) (MNXM1; mnx:PROTON), H, charge 1, SMILES [H+]
- NH4(+) (MNXM729302; chebi:28938), H4N, charge 1, SMILES [H][N+]([H])([H])[H]
- NADPH (MNXM738702; chebi:57783), C21H26N7O17P3, charge -4, SMILES NC(=O)C1=CN([C@@H]2O[C@H](COP(=O)([O-])OP(=O)([O-])OC[C@H]3O[C@@H](N4C=NC5=C4N=CN=C5N)[C@H](OP(=O)([O-])[O-])[C@@H]3O)[C@@H](O)[C@H]2O)C=CC1
- NADP(+) (MNXM5; chebi:58349), C21H25N7O17P3, charge -3, SMILES NC(=O)C1=CC=C[N+]([C@@H]2O[C@H](COP(=O)([O-])OP(=O)([O-])OC[C@H]3O[C@@H](N4C=NC5=C4N=CN=C5N)[C@H](OP(=O)([O-])[O-])[C@@H]3O)[C@@H](O)[C@H]2O)=C1
- L-arginine (MNXM739527; chebi:32682), C6H15N4O2, charge 1, SMILES NC(=[NH2+])NCCC[C@H]([NH3+])C(=O)[O-]
- H2O (WATER; mnx:WATER), H2O, charge 0, SMILES [H]O[H]
EC numbers: 1.4.1.25 (L-arginine dehydrogenase)

The same reaction in each source database:
- KEGG R11032 (L-arginine:NADP+ oxidoreductase (deaminating)): 5-Guanidino-2-oxopentanoate + NADPH + H+ + Ammonia <=> L-Arginine + NADP+ + H2O
- Rhea 47636: L-arginine + NADP(+) + H2O = 5-guanidino-2-oxopentanoate + NH4(+) + NADPH + H(+)
